MNXR131502: triacylglycerol lipase

Reaction: 2-methylpropanoate + 4-Nitro-3-trifluoromethyl-phenylamine + H(+) = flutamide + H2O
Mass and charge balanced.
EC numbers: 3.1.1; 3.1.1.3 (triacylglycerol lipase)

The same reaction in each source database:
- SABIO-RK 12773: H2O + Flutamide = Isobutanoate + 4-Nitro-3-trifluoromethyl-phenylamine
